Relations of Homo sapiens MIR34A in Comparative Toxicogenomics Database, through Pathway Commons
This database curates links between chemicals and genes. Its gene-to-gene pairs are inferred by rule, often only because both genes are linked to the same chemical, so the cited papers may not show a direct effect.

MIR34A changes the state of CASP3 [PMID 25896587]; FOXO3 [PMID 28688900]; PTK2 [PMID 35085590]; TP53 [PMID 25896587].
MIR34A controls expression of ATG7 [PMID 28302704]; BCL2 [PMID 27226226]; CAT [PMID 28688900]; CCND1 [PMID 30243731]; CDKN1A [PMID 30243731]; DNM1L [PMID 28302704]; MAGEA12; MAGEA3; MAGEA6; MFN2 [PMID 28302704]; MYC [PMID 30243731]; PCNA [PMID 30243731]; PTPN4 [PMID 35085590]; SIRT1 [PMID 25896587, 28688900]; SQSTM1 [PMID 28302704].
MIR34A has its expression controlled by NOG [PMID 27188386]; TP53 [PMID 25896587].
MIR34A has its state changed by AQP7 [PMID 11972053, 25281835]; AQP9 [PMID 11972053, 19341753, 25281835]; AS3MT [PMID 25281835, 28537708]; CTSL [PMID 23968587, 25281835]; GSTO1 [PMID 16930657, 25281835]; PNP [PMID 12928150, 19248796, 25281835]; SLCO1B1 [PMID 16479312, 25281835].
MIR34A is affected by (-)-citrinin [PMID 30428381]; 2,3,7,8-tetrachlorodibenzodioxine [PMID 30096437]; 6-chloro-2,3,4,9-tetrahydro-1H-carbazole-1-carboxamide [PMID 24726431]; Butylbenzyl phthalate [PMID 30243731]; Galactose [PMID 28302704]; Lithium [PMID 26074776]; N-methyl-4-phenylpyridinium [PMID 29631008, 30221494]; Resveratrol [PMID 22016468, 23251493, 23557933, 23954321]; all-trans-retinoic acid [PMID 23284745]; arsenite(3-) [PMID 25281835]; bisphenol A [PMID 28483554]; cadmium dichloride [PMID 35183672]; camptothecin [PMID 24726431]; chenodeoxycholic acid [PMID 27174168]; dorsomorphin [PMID 27188386]; doxorubicin [PMID 25448438, 26842497, 30831132]; ethanol [PMID 21878650]; folic acid [PMID 28752528]; formaldehyde [PMID 21147603]; fulvestrant [PMID 31601247]; genistein [PMID 28688900]; irinotecan [PMID 22898888]; p-chloromercuribenzoic acid [PMID 27188386]; paracetamol [PMID 22285215, 27397436, 28545106]; paraquat [PMID 26074776].
MIR34A is affected by propanal [PMID 26079696]; quercetin [PMID 25896587]; rifampicin [PMID 24552687]; sodium arsenite [PMID 24431212, 24896083, 27054085, 27723467, 32068019, 32844245 and 1 more]; solanine [PMID 34655286]; titanium dioxide [PMID 27226226].
MIR34A is in a complex with MAGEA12; MAGEA3; MAGEA6; TP53.